MNXR110739: 1-nitronaphthalene-5,6-oxide hydrolase

Reaction: 1-Nitronaphthalene-5,6-oxide (MNXM4239) + H2O (WATER) = 1-Nitro-5,6-dihydroxy-dihydronaphthalene (MNXM9633)
Mass and charge balanced.
Compounds:
- 1-Nitronaphthalene-5,6-oxide (MNXM4239; chebi:34105), C10H7NO3, charge 0, SMILES O=[N+]([O-])C1=CC=CC2=C1C=CC1OC21
- H2O (WATER; mnx:WATER), H2O, charge 0, SMILES [H]O[H]
- 1-Nitro-5,6-dihydroxy-dihydronaphthalene (MNXM9633; chebi:34099), C10H9NO4, charge 0, SMILES O=[N+]([O-])C1=CC=CC2=C1C=CC(O)C2O
EC numbers: 3.3.2.9 (microsomal epoxide hydrolase)

The same reaction in each source database:
- KEGG R07027 (1-nitronaphthalene-5,6-oxide hydrolase): 1-Nitronaphthalene-5,6-oxide + H2O <=> 1-Nitro-5,6-dihydroxy-dihydronaphthalene
- ModelSEED rxn04834 (1-nitronaphthalene-5,6-oxide hydrolase; R07027): H2O + 1-Nitronaphthalene-5,6-oxide = 1,2-Dihydro-5-nitro-1,2-naphthalenediol
- VMH HMR_7081: Water + 1-Nitronaphthalene-5,6-Oxide => 1-Nitro-5,6-Dihydroxy-Dihydronaphthalene
